Caption: (A) Previous Report on Synthesis of Tetramethyl Glycolide (TMG) and Its Organometallic Ring Opening Polymerization (ROP); (B) Synthesis of Methyl-Substituted Glycolide Monomers, Dimethyl Glycolide (DMG), and TMG, via an Acylation/Cyclization Pathway, Followed by Their Organocatalytic ROP Using BnOH as an Initiator and P2-Et as a Catalyst
Paper: Organocatalytic
Ring-Opening Polymerization of Methyl-Substituted
Glycolides. Shrikant B. Nikam, et al. ACS Polym Au. 2025 Aug 28;5(5). PMC12511978, F1
Pathway figure: Organocatalytic Ring-Opening Polymerization of Methyl-Substituted Glycolides
